Copper
Sparus aurata, Comparative Toxicogenomics Database, MeSH D003300

Copper results in increased expression of mRNA:
- ATP7A, COX1, NMT1A, SRCR12, SSR1, SSR3 (PMID 21473932)
- GSR, MT, SLC31A1 (PMID 18304880)

Copper results in decreased expression of mRNA:
- APOEB, FGB, PDLIM1, PSMC5, SEC61A1 (PMID 21473932)
- GSR, SLC31A1 (PMID 18304880)

Copper affects the activity of protein:
- CAT, SOD1 (PMID 9568359)

Copper results in increased activity of protein:
- SOD1 (PMID 8548864)

Copper results in increased oxidation of protein:
- SOD1 (PMID 8548864)
